Relations of Homo sapiens B3GNT6 in KEGG, through Pathway Commons
These relations were computed from reaction records, so a cited paper may support only one of the underlying steps.

B3GNT6 catalyses a step that follows the step catalysed by B3GLCT; ENTPD3; EXTL3; GBGT1; GCNT3; GCNT4; GXYLT1; GYS2; LFNG; MGAT5B; OGT; PLOD3; PNPT1; POGLUT1; POMGNT1.
B3GNT6 catalyses a step that precedes the step catalysed by AK3; B3GLCT; ENTPD3; ENTPD5; EXTL3; GBGT1; GCNT3; GCNT4; GXYLT1; LFNG; MGAT5B; OGT; PLOD3; PNPT1; POGLUT1; POMGNT1.